SWI/SNF-related chromatin-remodeling complex
Homo sapiens, CORUM

Human Brahma (Brm), a catalytic component of the SWI/SNF-related chromatin-remodeling complex, associates with MeCP2 in vivo and is functionally linked with repression. Brm-containing MeCP2 corepressor complex includes HDAC1 and Sin3aon soluble chromatin. MeCP2, Brm and BAF57 coimmunoprecipitate. BAF57 was associated with the FMR1 promoter on the repressed gene in FRAXA cells.

Functions: chromatin remodeling; negative regulation of DNA-templated transcription
Disease: Brm and MeCP2 assembly on chromatin occurs on methylated genes in cancer and the gene FMR1 in fragile X syndrome.
Cell line: normal (C49) and RJK1412 (FRAXA) cells
Purification: coimmunoprecipitation; pull down; chromatin immunoprecipitation assay
Reference: PMID 15696166

Subunits (5):
- HDAC1 (histone deacetylase 1): Histone deacetylase 1
- MECP2 (methyl-CpG binding protein 2): Methyl-CpG-binding protein 2
- SIN3A (SIN3 transcription regulator family member A): Paired amphipathic helix protein Sin3a
- SMARCA2 (SWI/SNF related BAF chromatin remodeling complex subunit ATPase 2): Probable global transcription activator SNF2L2
- SMARCE1 (SWI/SNF related BAF chromatin remodeling complex subunit E1): SWI/SNF-related matrix-associated actin-dependent regulator of chromatin subfamily E member 1
